MNXR158524: HMR 2403

Reaction: (6Z,9Z,12Z,15Z,18Z)-tetracosapentaenoyl-CoA (MNXM1103884) + NADP(+) (MNXM5) + 2 H2O (WATER) = (9Z,12Z,15Z,18Z)-tetracosatetraenoyl-CoA (MNXM1104014) + H(+) (MNXM1) + O2 (MNXM735438) + NADPH (MNXM738702)
Mass and charge balanced.
Compounds:
- (6Z,9Z,12Z,15Z,18Z)-tetracosapentaenoyl-CoA (MNXM1103884; chebi:74084), C45H68N7O17P3S, charge -4, SMILES CCCCC/C=C\C/C=C\C/C=C\C/C=C\C/C=C\CCCCC(=O)SCCNC(=O)CCNC(=O)[C@H](O)C(C)(C)COP(=O)([O-])OP(=O)([O-])OC[C@H]1O[C@@H](N2C=NC3=C2N=CN=C3N)[C@H](O)[C@@H]1OP(=O)([O-])[O-]
- NADP(+) (MNXM5; chebi:58349), C21H25N7O17P3, charge -3, SMILES NC(=O)C1=CC=C[N+]([C@@H]2O[C@H](COP(=O)([O-])OP(=O)([O-])OC[C@H]3O[C@@H](N4C=NC5=C4N=CN=C5N)[C@H](OP(=O)([O-])[O-])[C@@H]3O)[C@@H](O)[C@H]2O)=C1
- H2O (WATER; mnx:WATER), H2O, charge 0, SMILES [H]O[H]
- (9Z,12Z,15Z,18Z)-tetracosatetraenoyl-CoA (MNXM1104014; chebi:74087), C45H70N7O17P3S, charge -4, SMILES CCCCC/C=C\C/C=C\C/C=C\C/C=C\CCCCCCCC(=O)SCCNC(=O)CCNC(=O)[C@H](O)C(C)(C)COP(=O)([O-])OP(=O)([O-])OC[C@H]1O[C@@H](N2C=NC3=C2N=CN=C3N)[C@H](O)[C@@H]1OP(=O)([O-])[O-]
- H(+) (MNXM1; mnx:PROTON), H, charge 1, SMILES [H+]
- O2 (MNXM735438; chebi:15379), O2, charge 0, SMILES O=O
- NADPH (MNXM738702; chebi:57783), C21H26N7O17P3, charge -4, SMILES NC(=O)C1=CN([C@@H]2O[C@H](COP(=O)([O-])OP(=O)([O-])OC[C@H]3O[C@@H](N4C=NC5=C4N=CN=C5N)[C@H](OP(=O)([O-])[O-])[C@@H]3O)[C@@H](O)[C@H]2O)C=CC1

The same reaction in each source database:
- BiGG HMR_2403 (HMR 2403): 2 H2O H2O + Nicotinamide adenine dinucleotide phosphate + Tetracosapentaenoyl coenzyme A, n-6 = H+ + Nicotinamide adenine dinucleotide phosphate - reduced + O2 O2 + Tetracosatetraenoyl coenzyme A
- VMH HMR_2403: O2 + h + Nicotinamide adenine dinucleotide phosphate - reduced + tetracosatetraenoyl coenzyme A => 2 Water + Nicotinamide adenine dinucleotide phosphate + tetracosapentaenoyl coenzyme A, n-6
